Pathway figure: 20E up-regulates Hippo to induce PCD
Paper: The Steroid Hormone 20-Hydroxyecdysone Up-regulates Ste-20 Family Serine/Threonine Kinase Hippo to Induce Programmed Cell Death. Du-Juan Dong, et al. J Biol Chem. 2015 Oct 9;290(41):24738-24746. PMC4598986, FIGURE 6

Caption: 20E up-regulates Hippo to induce PCD. A schematic model of our data is presented. A, 20E up-regulates the transcription of Hippo via EcRB1, USP1, and HR3. The exact mechanism remains unclear. B, Hippo limits the activity of Yki by phosphorylation and cytoplasmic retention. C, Yki initiates the expression of IAP to inhibit the activity of caspase. D, as an upstream regulator of the Hippo signaling pathway, HR3 is also a direct transcript target of Yki. These two signaling pathways coordinate PCD during insect metamorphosis.
